MATN1: pathway-derived functional interactions
Reactome functional interaction network. Organism: Homo sapiens.

MATN1 is functionally linked, without direction, to [same complex, shared input] COMP.